Automatic matches of the figure's words to Homo sapiens gene names (unchecked): BCL2, BAX, AKT1, AKT2, AKT3, PIK3CA, PIK3CB, PIK3CD, PIK3CG, PIK3R3, PIK3R4, PIK3R5, PIK3R6, PIK3R1, PIK3R2, SSRP1, IRS1, CDKN1A, TCEAL1, NSG1, H3P16

Caption: The schematic diagram depicts the mechanism of PPM-induced apoptosis and cell cycle arrest via impairing PI3K/AKT signaling pathway in CRC cells. We supposed that PPM may inhibit the expression of IRS1, p-PI3K, and p-AKT and modulate the expression of Bcl-2 family, survivin, p21, and cyclin D1, which further promotes apoptosis and cell cycle arrest in G0/G1 phase of CRC cells.
Paper: Periplocymarin Induced Colorectal Cancer Cells Apoptosis Via Impairing PI3K/AKT Pathway. Yi Cheng, et al. Front Oncol. 2021;11:753598. PMC8655334, F8
Pathway figure: Periplocymarin Induced Colorectal Cancer Cells Apoptosis Via Impairing PI3K/AKT Pathway
